# FruR regulon

Organism: Oceanobacillus iheyensis HTE831
Source: RegPrecise 3
Regulator type: Transcription factor
Size: 3 genes in 1 operons
Method: comparative genomics reconstruction; positions are relative to the first gene's start codon

Regulated operons:
Operon fruR-fruK-fruA
  Sites: TGAATGTTTT-(0)-TGATTGTTTA at -70 (score 8.7); TGATTGTTTA-(0)-TGATTGTTTT at -60 (score 8.7)
  fruR (OB0840): Transcriptional regulator of fructose utilization, DeoR family
  fruK (OB0839): 1-phosphofructokinase (EC 2.7.1.56)
  fruA (OB0838): PTS system, fructose-specific IIA component (EC 2.7.1.69) / PTS system, fructose-specific IIB component (EC 2.7.1.69) / PTS system, fructose-specific IIC component (EC 2.7.1.69)

Biological process: Fructose utilization
Effector: Fructose-6-phosphate
Regulator family: DeoR
Regulator locus tag: OB0840
Regulog: FruR - Bacillales
